Protein: CDK2 (cyclin dependent kinase 2)
Species: Homo sapiens
Database: PhosphoSitePlus regulatory sites
Protein type: Cell cycle regulation; EC 2.7.11.22; KINASE; Kinase, protein; Protein kinase, CMGC; Protein kinase, Ser/Thr (non-receptor)
UniProt: P24941

Modified sites with a known effect (7):
- T14 phosphorylation: VEKIGEGtYGVVYKA | domain Pkinase | function: protein stabilization; enzymatic activity, inhibited; protein conformation | process: cell cycle regulation | note: required for recovery from replication stress;  loss of inhibitory phosphorylation causes DNA damage | PMID 12912980; 1396589; 15632290; 23671119
- Y15 phosphorylation: EKIGEGTyGVVYKAR | domain Pkinase | function: protein stabilization; enzymatic activity, inhibited; protein conformation | process: cell differentiation, inhibited; cell cycle regulation | PMID 11298456; 12912980; 13678583; 1396589; 14551212; 15632290; 17095507; 18927589; 23671119; 26240362; 32256976; 34156324
- K33 acetylation: TGEVVALkKIRLDTE | domain Pkinase | function: enzymatic activity, inhibited | process: cell cycle regulation; cell growth, inhibited | PMID 19773423
- T39 phosphorylation: LKKIRLDtETEGVPS | domain Pkinase | function: intracellular localization | process: cell cycle regulation; apoptosis, induced | note: contributes to the cell death induced by methotrexate and docetaxel | PMID 18354084
- K129 ubiquitylation: RVLHRDLkPQNLLIN | domain Pkinase | function: protein degradation | process: cell differentiation, induced | PMID 29720484
- K142 ubiquitylation: INTEGAIkLADFGLA | domain Pkinase | function: protein degradation | process: cell differentiation, induced | PMID 29720484
- T160 phosphorylation: GVPVRTYtHEVVTLW | domain Pkinase | function: activity, induced; protein conformation; enzymatic activity, induced | process: cell differentiation, inhibited; cell cycle regulation; chromatin organization, altered | protein binding: CCNA1 (induced); CDKN3 (disrupted) | PMID 10931829; 12359725; 12475985; 1396589; 14551212; 14597612; 15355984; 15671017; 15824106; 17095507; 18593881; 19838212; 24662826; 32256976
